# PIK3CA-PIK3R1 complex
Organism: Bos taurus
Source: CORUM 5.0

Subunits:
1. PIK3CA
2. PIK3R1